MNXR162075: Phospholipid: diacylglycerol acyltransferase (16:0/16:0/18:2(9Z,12Z))

Reaction: Phosphatidylethanolamine(14:0/18:2(9Z,12Z)) + 1,2-dihexadecanoyl-sn-glycerol = Triacylglycerol (16:0/16:0/18:2(9Z,12Z)) + 1-tetradecanoyl-sn-glycero-3-phosphoethanolamine
Not balanced or not checked.
Compounds:
- Phosphatidylethanolamine(14:0/18:2(9Z,12Z)) (MNXM1093839; biggM:pe140182n6)
- 1,2-dihexadecanoyl-sn-glycerol (MNXM3132; chebi:82929), C35H68O5, charge 0, SMILES CCCCCCCCCCCCCCCC(=O)OC[C@H](CO)OC(=O)CCCCCCCCCCCCCCC
- Triacylglycerol (16:0/16:0/18:2(9Z,12Z)) (MNXM1094174; biggM:tag160160182n6)
- 1-tetradecanoyl-sn-glycero-3-phosphoethanolamine (MNXM1369092; chebi:84299), C19H40NO7P, charge 0, SMILES CCCCCCCCCCCCCC(=O)OC[C@@H](O)COP(=O)([O-])OCC[NH3+]

The same reaction in each source database:
- BiGG PLDAGAT_PALM_PALM_LNA_PE_9_c (Phospholipid: diacylglycerol acyltransferase (16:0/16:0/18:2(9Z,12Z))): 1-Acyl-sn-glycero-3-phosphoethanolamine (n-C14:0) + Triacylglycerol (16:0/16:0/18:2(9Z,12Z)) = 1,2-Diacyl-sn-glycerol (dihexadecanoyl, n-C16:0) + Phosphatidylethanolamine(14:0/18:2(9Z,12Z))
